Caption: PDGF-CC-mediated engagement of the PDGF receptor stimulates the PLC/PI3R pathway, which in turn, activates TRPC channels resulting in elevation of [Ca2+] transient. The elevation of [Ca2+] is required for PDGF induced PI3K/Akt pathway leading to inactivation of GSK3β signal. The inactivated GSK3β fails to induce the degradation of β-catenin resulting in accumulation of β-catenin in the cytoplasm, followed by its translocation into nucleus and subsequent induction of expression of genes associated with the cell survival.
Paper: Platelet-Derived Growth Factor CC-Mediated Neuroprotection against HIV Tat Involves TRPC-Mediated Inactivation of GSK 3beta. Fuwang Peng, et al. PLoS One. 2012;7(10):e47572. PMC3471979, F8
Pathway figure: Platelet-Derived Growth Factor CC-Mediated Neuroprotection against HIV Tat Involves TRPC-Mediated Inactivation of GSK 3beta
